Molecular mechanism of Western diet-induced cardiac injury via the gut microbiota-liver axis
The role of Western diet and gut microbiota in the pathogenesis of cardiovascular diseases. Ziman He, et al. Front Microbiol. 2026 Feb 27;17(NA). PMC12983553, F2

Molecular mechanism of Western diet-induced cardiac injury via the gut microbiota-liver axis. This diagram illustrates the pathogenic pathway of a Western diet: the diet acts on gut microbiota through the digestive system, producing substances like trimethylamine. Trimethylamine is then metabolized into TMAO in the liver; binding to the TMAO sensor activates the MAPK/NF-κB pathways, triggering pro-inflammatory factor release. This ultimately induces pathological changes (e.g., arterial plaques, platelet adhesion) and leads to cardiac injury
